Relations of Homo sapiens GSTM5 in Comparative Toxicogenomics Database, through Pathway Commons
Pathway Commons computed the links between genes from records about chemicals. Many just mean that two genes share a chemical or a treatment in the cited papers.

GSTM5 has its state changed by ABCC1 [PMID 12018890, 23052202, 26598702]; AQP9 [PMID 15336539, 16968895, 19100828, 23563754, 25953102, 26598702]; CSF3 [PMID 22940758, 26598702]; SLC2A1 [PMID 17064664, 26598702].
GSTM5 is affected by (+)-catechin [PMID 24763279]; 2,3,7,8-tetrachlorodibenzodioxine [PMID 21570461, 22298810]; 5-aza-2'-deoxycytidine [PMID 18664505]; 8'-apo-beta,psi-caroten-8'-al [PMID 17034753]; Aflatoxin B2 alpha [PMID 30157460]; Arsenic Trioxide [PMID 26598702]; Dasatinib [PMID 20579391]; Licochalcone B [PMID 33647349]; Vitamin E [PMID 19244175]; benzo[a]pyrene [PMID 27901495]; beta-carotene [PMID 17034753]; bisphenol A [PMID 29275510]; cadmium atom [PMID 24376830]; ethylparaben [PMID 37690743]; fonofos [PMID 22847954]; nickel atom [PMID 19440498, 25583101]; parathion [PMID 22847954]; quercetin [PMID 14750173]; sarin [PMID 19522546]; sodium arsenite [PMID 29301061]; terbufos [PMID 22847954].